An enzyme class
Reactions measured:
- ATP + Sox-AKT-tide peptide <-> ADP + phosphorylated Sox-AKT-tide peptide
- ATP + Peptide <-> ADP + Phosphopeptide
- ATP + Protein <-> ADP + Phosphoprotein
- ATP + GGLHRHGSIINRKEEI <-> ADP + GGLHRHGpSIINRKEEI
- ATP + Myelin basic protein <-> ADP + phosphorylated Myelin basic protein
- ATP + GGLHRHGSIINAAEEI <-> ADP + GGLHRHGpSIINAAEEI
- ATP + GGLHAHGSIINRKEEI <-> ADP + GGLHAHGpSIINRKEEI
- ATP + GGLHRHGSIINKKEEI <-> ADP + GGLHRHGpSIINKKEEI
- ATP + GGLHRKGSIINRKEEI <-> ADP + GGLHRKGpSIINRKEEI
- ATP + GGLHRKGSIRNRKEEI <-> ADP + GGLHRKGpSIRNRKEEI
- ATP + GGLHRHGSIRNRKEEI <-> ADP + GGLHRHGpSIRNRKEEI
- ATP + GGLHRHGSIINRK <-> ADP + GGLHRHGpSIINRK

EC 2.7.11.13, protein kinase C (SABIO-RK enzyme)
Other names: nPKCdelta; nPKCepsilon; nPKC; nPKC; ATP:protein phosphotransferase (diacylglycerol-dependent); calcium-dependent protein kinase C; calcium-independent protein kinase C; calcium/phospholipid dependent protein kinase; cPKCalpha; cPKCbeta; cPKCgamma; PKC; PKCalpha; PKCbeta; PKCgamma; PKCdelta; PKCepsilon; PKCzeta; Pkc1p; protein kinase Cepsilon; STK24
Class: Transferases > Transferring phosphorous-containing groups > Protein-serine/threonine kinases